1,3-beta-D-Galactosyl-N-acetyl-D-glucosaminyl-1,3-beta-D-galactosyl-1,4-D-glucosylceramide + UDP-N-acetyl-D-galactosamine <=> Ceramidepentasaccharide + UDP
KEGG reaction R04645

## Equation
1,3-beta-D-Galactosyl-N-acetyl-D-glucosaminyl-1,3-beta-D-galactosyl-1,4-D-glucosylceramide + UDP-N-acetyl-D-galactosamine <=> Ceramidepentasaccharide + UDP

## Compounds
- UDP (C00015, C9H14N2O12P2)
- UDP-N-acetyl-D-galactosamine (C00203, C17H27N3O17P2)
- 1,3-beta-D-Galactosyl-N-acetyl-D-glucosaminyl-1,3-beta-D-galactosyl-1,4-D-glucosylceramide (C04910, C45H79N2O23R)
- Ceramidepentasaccharide (C06129)
